Data on one enzyme class from the literature (BRENDA)
Reaction: Exotype eliminative cleavage of alpha-L-rhamnopyranosyl-(1->4)-alpha-D-galactopyranosyluronic acid bonds of rhamnogalacturonan I oligosacharides containing alpha-L-rhamnopyranose at the reducing end and 4-deoxy-4,5-unsaturated D-galactopyranosyluronic acid at the non-reducing end. The products are the disaccharide 2-O-(4-deoxy-beta-L-threo-hex-4-enopyranuronosyl)-alpha-L-rhamnopyranose and the shortened rhamnogalacturonan oligosaccharide containing one 4-deoxy-4,5-unsaturated D-galactopyranosyluronic acid at the non-reducing end.

Natural substrates and products:
- rhamnogalacturonan I -> 2-O-(4-deoxy-beta-L-threo-hex-4-enopyranuronosyl)-alpha-L-rhamnopyranose + shortened rhamnogalacturonan oligosaccharide containing one 4,5-deoxy-4,5-unsaturated D-galactopyranosyluronic acid at the non-reducing end (responsible for an initial cleavage of the rhamnogalacturonan I region of plant cell wall pectin. Bacillus subtilis strain 168 secretes two rhamnogalacturonan lyases, YesW and YesX, extracellularly. YesW cleaves the glycoside bond of the rhamnogalacturonan chain endolytically, and the resultant oligosaccharides are subsequently converted to disaccharides, unsaturated galacturonyl rhamnose, through the exotype reaction of YesX); Bacillus subtilis [Ochiai 2009]
- rhamnogalacturonan I oligosaccharide -> 2-O-(4-deoxy-beta-L-threo-hex-4-enopyranuronosyl)-alpha-L-rhamnopyranose + shortened rhamnogalacturonan oligosaccharide containing one 4-deoxy-4,5-unsaturated D-galactopyranosyluronic acid at the non-reducing end (the enzyme is part of the degradation system of rhamnogalacturonan type I. YesW catalyzes the initial cleavage of the rhamnogalacturonan I main chain, and the resultant oligosaccharides are converted to disaccharides through the extracellular exotype YesX reaction. The disaccharide is finally degraded into its constituent monosaccharides through the reaction of intracellular unsaturated galacturonyl hydrolases YesR and YteR); Bacillus subtilis, Bacillus subtilis 168 [Ochiai 2007]

Substrates and products:
- enzyme is an exo-type polysaccharide lyase that cleaves rhamnogalacturonan from the reducing end. The active site possesses an L-shaped cleft that can accommodate galactosyl side chains; Penicillium chrysogenum [Kunishige 2018]
- alpha-L-Rha-(1,4)-beta-D-GalA-(1,2)-alpha-L-Rha-(1,4)-beta-D-GalA -> ?; Penicillium chrysogenum [Kunishige 2018]
- beta-D-GalA-(1,2)-alpha-L-Rha-(1,4)-beta-D-GalA -> ?; Penicillium chrysogenum [Kunishige 2018]
- beta-D-GalA-(1,2)-alpha-L-Rha-(1,4)-beta-D-GalA-(1,2)-alpha-L-Rha -> ?; Penicillium chrysogenum [Kunishige 2018]
- beta-D-GalA-(1,2)-alpha-L-Rha-(1,4)-beta-D-GalA-(1,2)-alpha-L-Rha-(1,4)-beta-D-GalA -> ?; Penicillium chrysogenum [Kunishige 2018]
- rhamnogalacturonan I oligosaccharide -> 2-O-(4-deoxy-beta-L-threo-hex-4-enopyranuronosyl)-alpha-L-rhamnopyranose + shortened rhamnogalacturonan oligosaccharide containing one 4,5-deoxy-4,5-unsaturated D-galactopyranosyluronic acid at the non-reducing end (exotype eliminative cleavage of alpha-L-rhamnopyranosyl-(1->4)-alpha-D-GalA bonds of rhamnogalacturonan I oligosacharides containing L-rhamnopyranose at the reducing end and 4,5-deoxy-4,5-unsaturated D-galactopyranosyluronic acid at the nonreducing end. The products are the disaccharide 2-O-(4-deoxy-beta-L-threo-hex-4-enopyranuronosyl)-alpha-L-rhamnopyranose and the shortened rhamnogalacturonan oligosaccharide containing one 4,5-deoxy-4,5-unsaturated D-galactopyranosyluronic acid at the non-reducing end); Bacillus subtilis [Ochiai 2009]
- rhamnogalacturonan I oligosaccharide -> 2-O-(4-deoxy-beta-L-threo-hex-4-enopyranuronosyl)-alpha-L-rhamnopyranose + shortened rhamnogalacturonan oligosaccharide containing one 4-deoxy-4,5-unsaturated D-galactopyranosyluronic acid at the non-reducing end (rhamnogalacturonan I from potatoes. YesX acts on the substrate exolytically and releases disaccharides as major product. The enzyme mainly acts on rhamnogalacturonan I backbone, slight activity on polygalacturonan); Bacillus subtilis, Bacillus subtilis 168 [Ochiai 2007]
- unsaturated beta-D-4-deoxy-DELTA4,5-GalA-(1,2)-alpha-L-Rha-(1,4)-beta-D-GalA-(1,2)-alpha-L-Rha -> ?; Penicillium chrysogenum [Kunishige 2018]
- unsaturated rhamnogalacturan oligosaccarides -> 2-O-(4-deoxy-beta-L-threo-hex-4-enopyranuronosyl)-alpha-L-rhamnopyranose + shortened rhamnogalacturonan oligosaccharide containing one 4,5-deoxy-4,5-unsaturated D-galactopyranosyluronic acid at the non-reducing end; Penicillium chrysogenum [Kunishige 2018]

Metals and ions:
- Ca2+; Penicillium chrysogenum [Kunishige 2018]
- Ca2+ (1 mM, addition the chelator-treated enzyme partly restores activity); Bacillus subtilis [Ochiai 2007]
- Co2+ (1 mM, addition the chelator-treated enzyme restores activity); Bacillus subtilis [Ochiai 2007]
- Mn2+ (1 mM, addition the chelator-treated enzyme restores activity); Bacillus subtilis [Ochiai 2007]
- Zn2+ (1 mM, addition the chelator-treated enzyme restores activity); Bacillus subtilis [Ochiai 2007]

Activators (+):
- D-glucose (5 mM, 1.2fold activation); Bacillus subtilis [Ochiai 2007]
- D-glucuronic acid (5 mM, 1.25fold activation); Bacillus subtilis [Ochiai 2007]
- D-sucrose (5 mM, 1.2fold activation); Bacillus subtilis [Ochiai 2007]
- D-xylose (5 mM, 1.37fold activation); Bacillus subtilis [Ochiai 2007]
- L-rhamnose (5 mM, 1.24fold activation); Bacillus subtilis [Ochiai 2007]

Inhibitors (-):
- D-galacturonic acid (5 mM, 41% loss of activity); Bacillus subtilis [Ochiai 2007]
- EDTA (10 mM, complete loss of activity); Bacillus subtilis [Ochiai 2007]
- EGTA (10 mM, complete loss of activity); Bacillus subtilis [Ochiai 2007]
- iodoacetic acid (1 mM, 45% loss of activity); Bacillus subtilis [Ochiai 2007]

KM:
- for rhamnogalacturonan I (KM-value is 1.78 mg/ml for the wild-type enzyme and 0.56 mg/ml for the, pH 7.5, 30°C); Bacillus subtilis [Ochiai 2009]
- for rhamnogalacturonan I oligosaccharide (Km-value is 1.9 mg/ml, pH 7.5, 30°C); Bacillus subtilis [Ochiai 2007]

Localisation:
- extracellular; Bacillus subtilis [Ochiai 2007, Ochiai 2009]

Variants:
- H782A (800fold decrease in activity); Penicillium chrysogenum [Kunishige 2018]
- H782F (650fold decrease in activity); Penicillium chrysogenum [Kunishige 2018]
- Q646A (100fold decrease in activity); Penicillium chrysogenum [Kunishige 2018]
- R634A (10000fold decrease in activity); Penicillium chrysogenum [Kunishige 2018]
- R634L (10000fold decrease in activity); Penicillium chrysogenum [Kunishige 2018]
- R648A (10000fold decrease in activity); Penicillium chrysogenum [Kunishige 2018]
- R648K (10000fold decrease in activity); Penicillium chrysogenum [Kunishige 2018]
- R648L (10000fold decrease in activity); Penicillium chrysogenum [Kunishige 2018]
- Y458A (10000fold decrease in activity); Penicillium chrysogenum [Kunishige 2018]
- Y458F (10000fold decrease in activity); Penicillium chrysogenum [Kunishige 2018]
- YesX del_loop (the mutant enzyme shows an endolytic reaction profile. Vmax/Km-value for the mutant enzyme is 275fold lower than the Vmax/KM-value for the wild-type enzyme); Bacillus subtilis [Ochiai 2009]

Subunits:
- x * 68754, calculated from sequence; Bacillus subtilis [Ochiai 2009]
- monomer (1 * 68000, SDS-PAGE); Bacillus subtilis [Ochiai 2007]
- monomer (1 * 687544, mature form of YesX including the C-terminal 8His-tag); Bacillus subtilis [Ochiai 2007]

Molecular weight:
- 68000 Da (1 * 68000, SDS-PAGE); Bacillus subtilis [Ochiai 2007]
- 68754 Da (x * 68754, calculated from sequence); Bacillus subtilis [Ochiai 2009]
- 687544 Da (1 * 687544, mature form of YesX including the C-terminal 8His-tag); Bacillus subtilis [Ochiai 2007]
- 70000 Da (gel filtration); Bacillus subtilis [Ochiai 2007]

pH optimum:
- 7.5 (assay at); Bacillus subtilis [Ochiai 2009]
- 8.5; Bacillus subtilis [Ochiai 2007]

pH range:
- 7.5-10 (pH 7.5: about 40% of maximal activity, pH 10.0: about 40% of maximal activity); Bacillus subtilis [Ochiai 2007]

Temperature optimum:
- 30 °C (assay at); Bacillus subtilis [Ochiai 2007, Ochiai 2009]
- 60 °C; Bacillus subtilis [Ochiai 2007]

Temperature range:
- 45-75 °C (40°C: about 40% of maximal activity, 75°C: about 50% of maximal activity); Bacillus subtilis [Ochiai 2007]

Thermal stability:
- 50 °C (5 min, stable below); Bacillus subtilis [Ochiai 2007]

Crystal structure:
- in complex with substrates, to 2.85 A resolution. The substrate-binding site is in the clefts formed by domains II and III and not located near the subunit-interaction surface and the Ca2+-binding site; Penicillium chrysogenum [Kunishige 2018]
- sitting drop vapor diffusion method, structure determined at 1.32 A and 1.65 resolution, respectively. YesX crystal belongs to space group P2(1)2(1)2(1) with unit cell parameters of a = 72.9 A, b = 88.1 A, and c = 99.3 A. One molecule is present in an asymmetric unit; Bacillus subtilis [Ochiai 2009]

Cloning:
- expression in Escherichia coli; Bacillus subtilis, Penicillium chrysogenum [Ochiai 2009, Kunishige 2018]
- expression in Escherichia coli and Bacillus subtilis strain natto; Bacillus subtilis [Ochiai 2007]

Purification:
- native YesX and YesX del_loop mutant; Bacillus subtilis [Ochiai 2009]
- recombinant enzyme from Escherichia coli cells; Bacillus subtilis [Ochiai 2007]

Enzyme: EC 4.2.2.24: rhamnogalacturonan exolyase.
Class: Lyases > Carbon-oxygen lyases > Acting on polysaccharides
Synonyms: YesX
MetaCyc pathways: rhamnogalacturonan type I degradation II (bacteria)
Protein:
- A0A0C6EFY4; Penicillium chrysogenum [Kunishige 2018]
- yesX (O31527); Bacillus subtilis, Bacillus subtilis 168 [Ochiai 2007, Ochiai 2009]
Names used:
- RglX; Penicillium chrysogenum [Kunishige 2018]
- YesX; Bacillus subtilis [Ochiai 2009]

References:
[Ochiai 2007] Ochiai, A.; Itoh, T.; Kawamata, A.; Hashimoto, W.; Murata, K. Plant cell wall degradation by saprophytic Bacillus subtilis strains: gene clusters responsible for rhamnogalacturonan depolymerization (2007), Appl. Environ. Microbiol., 73, 3803-3813.
[Ochiai 2009] Ochiai, A.; Itoh, T.; Mikami, B.; Hashimoto, W.; Murata, K. Structural determinants responsible for substrate recognition and mode of action in family 11 polysaccharide lyases (2009), J. Biol. Chem., 284, 10181-10189.
[Kunishige 2018] Kunishige, Y.; Iwai, M.; Nakazawa, M.; Ueda, M.; Tada, T.; Nishimura, S.; Sakamoto, T. Crystal structure of exo-rhamnogalacturonan lyase from Penicillium chrysogenum as a member of polysaccharide lyase family 26 (2018), FEBS Lett., 592, 1378-1388 .